VanR regulon
Pseudomonas putida KT2440, RegPrecise 3

Biological process: Vanillate utilization
Effector: Vanillate
Regulator family: GntR/Others
Regulator locus tag: PP3738
Regulog: VanR - Pseudomonadaceae
Regulator type: Transcription factor
Regulation mode: repressor
Size: 3 genes in 2 operons
Method: comparative genomics reconstruction; positions are relative to the first gene's start codon

Regulated operons:
Operon vanA-vanB
  Sites: AATGGATCCACT at -126 (score 4.8); AATGGATCCATT at -41 (score 5.3)
  vanA (PP3736): Vanillate O-demethylase oxygenase subunit (EC 1.14.13.82)
  vanB (PP3737): Flavodoxin reductases (ferredoxin-NADPH reductases) family 1; Vanillate O-demethylase oxidoreductase (EC 1.14.13.-)
Operon vanK
  Site: TGTGGATCCATT at -195 (score 4.8)
  vanK (PP3740): 4-hydroxybenzoate/vanillate transporter
